N-3-epoxysuccinamoyl-DAP-DdaD (cpd36813) in ModelSEED biochemistry

formula C21H36N6O12PR2S, charge 1; SMILES *[NH2+][C@@H](COP(=O)([O-])OCC(C)(C)[C@@H](O)C(=O)NCCC(=O)NCCSC(=O)[C@@H]([NH3+])CNC(=O)[C@@H]1O[C@H]1C(N)=O)C(*)=O

Synonyms: an N-3-(R,R)-epoxysuccinamoyl-(S)-2,3-diaminopropanoyl-[DdaD non-ribosomal peptide synthase]

MetaCyc N-3-epoxysuccinamoyl-DAP-DdaD

Formed in:
- O2 + 2-Oxoglutarate + N3-fumaramoyl-DAP-DdaD <=> CO2 + Succinate + N-3-epoxysuccinamoyl-DAP-DdaD (rxn45195, EC 1.14.11.M2)
Consumed in:
- H2O + N-3-epoxysuccinamoyl-DAP-DdaD <=> H+ + ACP + N-3-(R,R)-epoxysuccinamoyl-(S)-2,3-diaminopropanoate (rxn46054)